Type: protein
Organism: Homo sapiens

Targets:
- [this protein] up-regulates Ribosome biogenesis (phenotype) (indirect). PMID 12860119
- [this protein] up-regulates rRNA_transcription (phenotype) (indirect). PMID 12860119
- [this protein] up-regulates the activity of IRS1 by isomerization. PMID 23720771

Regulator: PIN4
Identifier: Q9Y237
Protein name: Peptidyl-prolyl cis-trans isomerase NIMA-interacting 4